SynGO synapse annotation of AKAP9
Organism: Homo sapiens
Type: Gene Ontology causal activity model
Rationale: Researchers investigate the effect of yotiao on NMDA-mediated currents by performing whole-cell recordings of transfected HEK 293 cells over expressing NMDA (NR1A-containing) receptors alone or together with yotiao. NMDA currents were enhanced by application of a cAMP analog, and these were greater in the presence of yotiao. Since yotiao anchors the type I protein phosphatase (PP1), investigators also assessed whether the regulation of NMDA current by yotiao might involve PP1 activity. By pharmacologically blocking PP1 activity, authors show that tonic PP1 activity associated with yotiao negatively affects NMDA receptor-mediated current.. Experimental description: Reference 10: To construct a yotiao-GFP expression vector, we generated the entire coding region (nucleotides 131 to 5169) by re- verse transcription of human brain polyadenylated RNA with an oligonucleotide to the 3' end of yotiao.

Annotated activities:
1. activity of AKAP9 [PMID 10390370]
   part of: obsolete regulation of postsynaptic neurotransmitter receptor activity (occurs in glutamatergic synapse) [PMID 10390370]

Gene products: AKAP9